Enzyme: aminodeoxyfutalosine nucleosidase
EC 3.2.2.30
Class: Hydrolases > Glycosylases > Hydrolysing N-glycosyl compounds
Systematic name: 6-amino-6-deoxyfutalosine ribohydrolase
Also called: AFL nucleosidase; aminofutalosine nucleosidase; methylthioadenosine nucleosidase; MqnB (ambiguous)

[Reaction]
* 6-amino-6-deoxyfutalosine + H2O = dehypoxanthine futalosine + adenine

[Reactions in KEGG]
* 6-Amino-6-deoxyfutalosine + H2O <=> Dehypoxanthine futalosine + Adenine (R10668)

[Substrates]
* 6-amino-6-deoxyfutalosine; H2O

[Products]
* dehypoxanthine futalosine; adenine

[Pathways]
* Ubiquinone and other terpenoid-quinone biosynthesis (map00130)
* Metabolic pathways (map01100)
* Biosynthesis of secondary metabolites (map01110)

[Comment]
* The enzyme, found in several bacterial species, catalyses a step in a modified futalosine pathway for menaquinone biosynthesis. While the enzyme from some organisms also has the activity of EC 3.2.2.9, adenosylhomocysteine nucleosidase, the enzyme from Chlamydia trachomatis is specific for 6-amino-6-deoxyfutalosine [7].

[Orthologs]
* adenosylhomocysteine/aminodeoxyfutalosine nucleosidase (K18284)

[History]
* EC 3.2.2.30 created 2014

[References]
* Hiratsuka T et al. An alternative menaquinone biosynthetic pathway operating in microorganisms. Science 321:1670-3 (2008) PMID:18801996
* Li X et al. 5'-methylthioadenosine nucleosidase is implicated in playing a key role in a modified futalosine pathway for menaquinone biosynthesis in Campylobacter jejuni. J Biol Chem 286:19392-8 (2011) PMID:21489995
* Arakawa C et al. Diversity of the early step of the futalosine pathway. Antimicrob Agents Chemother 55:913-6 (2011) PMID:21098241
* Wang S et al. A picomolar transition state analogue inhibitor of MTAN as a specific antibiotic  for Helicobacter pylori. Biochemistry 51:6892-4 (2012) PMID:22891633
* Mishra V and Ronning DR. Crystal structures of the Helicobacter pylori MTAN enzyme reveal specific interactions between S-adenosylhomocysteine and the 5'-alkylthio binding subsite. Biochemistry 51:9763-72 (2012) PMID:23148563
* Kim RQ et al. Structural enzymology of Helicobacter pylori methylthioadenosine nucleosidase in the futalosine pathway. Acta Crystallogr D Biol Crystallogr 70:177-85 (2014) PMID:24419390
* Barta ML et al. Structural and biochemical characterization of Chlamydia trachomatis hypothetical protein CT263 supports that menaquinone synthesis occurs through the futalosine pathway. J Biol Chem 289:32214-29 (2014) PMID:25253688
